Gluconeogenesis in Albidiferax ferrireducens (strain ATCC BAA-621 / DSM 15236 / T118) (Rhodoferax ferrireducens)

Class: Carbohydrate biosynthesis

Member: Fructose-1,6-bisphosphatase class 1 1, gene fbp1 (Rfer_1393), UniProt Q21YM7, EC 3.1.3.11
  beta-D-fructose 1,6-bisphosphate + H2O = beta-D-fructose 6-phosphate + phosphate [RHEA:11064]
  Cofactors: Mg(2+)
  Location: Cytoplasm
  Evidence for the pathway: by sequence model
Member: Fructose-1,6-bisphosphatase class 1 2, gene fbp2 (Rfer_2704), UniProt Q21UY4, EC 3.1.3.11
  beta-D-fructose 1,6-bisphosphate + H2O = beta-D-fructose 6-phosphate + phosphate [RHEA:11064]
  Cofactors: Mg(2+)
  Location: Cytoplasm
  Evidence for the pathway: by sequence model
Member: Glucose-6-phosphate isomerase, gene pgi (Rfer_1127), UniProt Q21ZD5, EC 5.3.1.9
  alpha-D-glucose 6-phosphate = beta-D-fructose 6-phosphate [RHEA:11816]
  Location: Cytoplasm
  Evidence for the pathway: by sequence model
Member: Triosephosphate isomerase, gene tpiA (Rfer_1491), UniProt Q21YC9, EC 5.3.1.1
  D-glyceraldehyde 3-phosphate = dihydroxyacetone phosphate [RHEA:18585]
  Location: Cytoplasm
  Function: Involved in the gluconeogenesis. Catalyzes stereospecifically the conversion of dihydroxyacetone phosphate (DHAP) to D-glyceraldehyde-3-phosphate (G3P).
  Evidence for the pathway: by sequence model
